Ccl19 (MGI:MGI:1346316)
Organism: Mus musculus
Type: Gene Ontology causal activity model

Other statements:
- Ccl19 (located in external side of plasma membrane (part of spleen; part of T cell)) [PMID 19008373]